Heptadecane
KEGG compound C01816
Also called: n-Heptadecane

## Properties
* Formula: C17H36
* Exact mass: 240.2817
* Mol weight: 240.47

## Reactions
* Octadecanal + Oxygen + 2 NADPH + 2 H+ <=> Heptadecane + Formate + H2O + 2 NADP+ (R03728, EC 4.1.99.5)

## Classification
* Lipids > FA  Fatty acyls > FA11 Hydrocarbons

## Cross-references
* CAS: 629-78-7
* PubChem: 4940
* ChEBI: 16148
* LIPIDMAPS: LMFA11000003
* KNApSAcK: C00030472
* PDB-CCD: PJ8[PDBj]
* J-GLOBAL: J1.703E
